Causal activity model. Organism: Drosophila melanogaster.

1. GTP 3',8'-cyclase activity, enabled by Mocs1 [GO_REF:0000024]
   GTP(4-) + S-adenosyl-L-methionine zwitterion => (8S)-3',8-cyclo-7,8-dihydroguanosine 5'-triphosphate(4-) [FB:FBrf0255270, GO_REF:0000024]
   occurs in: mitochondrial matrix [PMID 29491838]
   part of: Mo-molybdopterin cofactor biosynthetic process [GO_REF:0000024]

2. cyclic pyranopterin monophosphate synthase activity, enabled by Mocs1 [GO_REF:0000024]
   (8S)-3',8-cyclo-7,8-dihydroguanosine 5'-triphosphate(4-) => precursor Z(1-) [FB:FBrf0255270, GO_REF:0000024, PMID 29491838]
   occurs in: mitochondrial matrix [PMID 29491838]
   part of: Mo-molybdopterin cofactor biosynthetic process [GO_REF:0000024]

3. transmembrane transporter activity, enabled by protein [PMID 29491838]
   precursor Z(1-) => precursor Z(1-) [FB:FBrf0238243, PMID 29491838]
   occurs in: mitochondrial membrane [PMID 29491838]
   part of: export from the mitochondrion [PMID 29491838]

4. cysteine desulfurase activity, enabled by Nfs1 [GO_REF:0000024]
   input: L-cysteine zwitterion [GO_REF:0000024]
   occurs in: cytosol [PMID 29491838]
   part of: Mo-molybdopterin cofactor biosynthetic process [PMID 29491838]
   provides input for step 5 (Mocs3 molybdopterin-synthase sulfurtransferase activity) [PMID 29491838]

5. molybdopterin-synthase sulfurtransferase activity, enabled by Mocs3 [GO_REF:0000024]
   occurs in: cytosol [GO_REF:0000024]
   part of: Mo-molybdopterin cofactor biosynthetic process [GO_REF:0000024]
   provides input for step 6 (molybdopterin synthase complex molybdopterin synthase activity) [PMID 29491838]

6. molybdopterin synthase activity, enabled by molybdopterin synthase complex (made of Mocs2A, Mocs2B) [PMID 29491838]
   precursor Z(1-) => molybdopterin(3-) [FB:FBrf0238243, PMID 29491838]
   occurs in: cytosol [PMID 29491838]
   part of: Mo-molybdopterin cofactor biosynthetic process [PMID 29491838]

7. molybdopterin-synthase adenylyltransferase activity, enabled by Mocs3 [GO_REF:0000024]
   occurs in: cytosol [GO_REF:0000024]
   part of: molybdopterin cofactor biosynthetic process [GO_REF:0000024]
   directly positively regulates (+) step 8 (cin molybdopterin adenylyltransferase activity) [GO_REF:0000024]

8. molybdopterin adenylyltransferase activity, enabled by cin [GO_REF:0000024]
   molybdopterin(3-) + ATP(4-) => molybdopterin adenine dinucleotide(3-) [FB:FBrf0255270, GO_REF:0000024, PMID 29491838]
   occurs in: cytosol [GO_REF:0000024]
   part of: Mo-molybdopterin cofactor biosynthetic process [PMID 29491838]

9. molybdopterin molybdotransferase activity, enabled by cin [GO_REF:0000024]
   molybdopterin adenine dinucleotide(3-) + molybdate => Mo(VI)O2(OH)-molybdopterin cofactor(4-) [PMID 29491838]
   occurs in: cytosol [GO_REF:0000024]
   part of: Mo-molybdopterin cofactor biosynthetic process [PMID 29491838]

10. molybdenum cofactor sulfurtransferase activity, enabled by mal [PMID 29491838]
   Mo(VI)O2(OH)-molybdopterin cofactor(4-) + L-cysteine zwitterion => Mo(VI)(=O)(=S)(OH)-molybdopterin cofactor(4-) [FB:FBrf0238243, PMID 29491838]
   occurs in: cytosol [PMID 29491838]
   part of: Mo-molybdopterin cofactor biosynthetic process [PMID 29491838]

Gene products: Mocs1, Mocs2A, Mocs2B, Mocs3, Nfs1, cin, mal

Model: Mo-molybdopterin cofactor biosynthetic process (Dmel)